Curated chemical-gene interactions, Comparative Toxicogenomics Database
Organism: Homo sapiens

The compound results in decreased expression of mRNA:
- KLK2, KLK3, MYC, TMPRSS2, TRIM49 (PMID 32814769)
- HOXA9, HOXB3, HOXB8, MEIS1 (PMID 27335278)

The compound results in increased expression of mRNA:
- ACSL3, ELL2, HECTD4, HERC3, MYCBP2, UGT2B15, UGT2B17, UGT2B7 (PMID 32814769)

The compound results in decreased expression of:
- CCNA2, CDK2 (PMID 31888761)

The compound results in decreased expression of protein:
- KLK3, MYC (PMID 32814769)

The compound results in decreased activity of protein:
- AR (PMID 32814769)

Interactions in context:
- the compound inhibits the reaction [AR protein binds to ABCC4 promoter] (PMID 32814769)
- the compound inhibits the reaction [AR protein binds to KLK3 promoter] (PMID 32814769)
- the compound inhibits the reaction [AR protein binds to TMPRSS2 promoter] (PMID 32814769)
- the compound inhibits the reaction [AR protein binds to UGT2B15 promoter] (PMID 32814769)
- the compound inhibits the reaction [AR protein binds to UGT2B17 promoter] (PMID 32814769)
- the compound results in decreased stability of and results in decreased expression of AR protein (PMID 32814769)
- the compound binds to and results in decreased activity of DOT1L protein (PMID 25397901)

Effects on cell and tissue processes:
- the compound results in increased cell development, in Cell Line, Tumor (PMID 27335278)
- the compound affects mitotic S phase, in Intestine, Large, Cell Line, Tumor (PMID 31888761)
- the compound results in increased negative regulation of cell population proliferation, in Intestine, Large, Cell Line, Tumor (PMID 31888761)
- the compound results in increased negative regulation of cell population proliferation, in Bone Marrow, Cell Line, Tumor (PMID 31701557)
- the compound results in increased negative regulation of cell population proliferation, in Cell Line, Tumor (PMID 25092143, 27335278)
- the compound results in increased negative regulation of histone H3-K79 methylation, in Cell Line, Tumor (PMID 25092143)
- the compound results in increased positive regulation of apoptotic process, in Cell Line, Tumor (PMID 27335278)
- the compound results in increased positive regulation of cell differentiation, in Bone Marrow, Cell Line, Tumor (PMID 31701557)
- the compound results in increased regulation of cell cycle, in Intestine, Large, Cell Line, Tumor (PMID 31888761)
- the compound results in increased regulation of cell cycle, in Cell Line, Tumor (PMID 27335278)

Compound: EPZ004777 (MeSH C581325)
